L-selenocysteine biosynthesis I (bacteria)

Source: MetaCyc pathway diagram

Identifier: PWY0-901

Processes:
1. H2O + selenide + ATP => AMP + phosphate + selenophosphate
   catalysed by: SPS2; selenophosphate synthetase; SelD (needs or is activated by K+, Mg2+) (inhibited by Zn2+, AMP)
2. ATP + ser + a tRNAsec => AMP + diphosphate + an L-seryl-[tRNAsec]
   catalysed by: SerS
3. an L-seryl-[tRNAsec] + selenophosphate => an L-selenocysteinyl-[tRNAsec] + phosphate
   catalysed by: SelA (needs or is activated by PLP) (inhibited by cyanide, borohydride)
